Pathway figure: Cytokine Storm and ALI/ARDS Induced by Influenza Virus Infection
Paper: PGE2 Produced by Exogenous MSCs Promotes Immunoregulation in ARDS Induced by Highly Pathogenic Influenza A through Activation of the Wnt-β-Catenin Signaling Pathway. Resti Yudhawati, et al. Int J Mol Sci. 2023 Apr;24(8). PMC10138595, F1
Possible Homo sapiens genes, matched automatically to the figure's text: TLR7, HMGB1, MYD88, IRF7, IRF3, CD4

Caption: Cytokine Storm and ALI/ARDS Induced by Influenza Virus Infection. When a highly pathogenic influenza A virus infects alveolar epithelial cells, macrophages recognize this virus using TLR 7, which involves several adaptor molecules and transcription factors, such as MyD88, and activates IRF7 and NF-κB. Influenza A virus can also be recognized by RIG 1 via the adaptor molecule IPD-I and activate IRF3 and NF-κB. The activation of IRF-7 and IRF-3 causes their translocation into the nucleus. This produces interferon type I, while NF-κB acts as a transcription factor to induce pro-inflammatory cytokines’ production, including IL-6, TNFα, and pro-IL-1β. Macrophages also present virus peptides on the cell surface through MHC class II and activate lymphocyte CD4 T cells, which differentiate into Th1. Activated lymphocyte T cells then release various pro-inflammatory cytokines and chemoattractants. All of these mechanisms result in a cytokine storm. The cytokine storm then leads to ARDS, characterized by necrosis, tissue damage, an influx of leucocytes, and blood vessel dilation, causing edema fluids to accumulate in the alveolar, characterized by tissue hypoxia and hypoxemia. The damaged tissue releases HMGB1 and binds with RAGE, activating the intracellular signaling pathway and resulting in NF-κB activation and pro-inflammatory gene expression induction; thus, the cytokine storm continues. We created this figure using the BioRender online app and license.
